# Prostatic Adenoma
Organism: Homo sapiens
Source: DisGeNet, disease

Members (4):
- FGF7, KLK3, PRL, SRD5A2